Phenylpropanoid biosynthesis in Zea mays
Subsystem of Published model iRS1563, a genome-scale metabolic model of Zea mays. It holds 28 reactions and 64 genes.
The model file names no subsystems; reactions are grouped by the subsystem or pathway that their identifiers have in BiGG, VMH, KEGG or MetaCyc, so a group may be only a fragment of its pathway.

1. 4-Hydroxycinnamyl aldehyde:NADP+ oxidoreductase (CoA-hydroxycinnamoylating)
   NADPH + H+ + p-Coumaroyl-CoA → NADP+ + CoA + 4-Hydroxycinnamyl aldehyde  (cytoplasm)
   Genes: LOC542107 or LOC100193286 or (LOC542107 and LOC100193286 and LOC100193286) or LOC542107 or LOC542108 or LOC100170246 or LOC100170246 or LOC100170246 or LOC100279587

2. Caffeic aldehyde:NADP+ oxidoreductase (CoA-caffeoylating)
   NADP+ + CoA + Caffeic aldehyde ⇌ NADPH + H+ + Caffeoyl-CoA  (cytoplasm)
   Genes: LOC100191348

3. trans-Cinnamate:CoA ligase (AMP-forming)
   ATP + CoA + trans-Cinnamate → Diphosphate + AMP + H+ + Cinnamoyl-CoA  (cytoplasm)
   Genes: LOC100382372

4. UDPglucose:sinapate D-glucosyltransferase
   UDP-glucose + Sinapate ⇌ UDP + 1-O-Sinapoyl-beta-D-glucose  (cytoplasm)
   Genes: LOC541877

5. 1-O-(4-Hydroxy-3,5-dimethoxycinnamoyl)-beta-D-glucose:choline 1-O-(4-Hydroxy-3,5-dimethoxycinnamoyl)transferase
   Choline + 1-O-Sinapoyl-beta-D-glucose → D-Glucose + Sinapoylcholine  (cytoplasm)
   Genes: LOC542549

6. 1-O-Sinapoyl-beta-D-glucose:(S)-malate O-sinapoyltransferase
   (S)-Malate + 1-O-Sinapoyl-beta-D-glucose → D-Glucose + Sinapoyl malate  (cytoplasm)
   Genes: LOC100170246 or LOC100170246 or LOC100170246 or LOC100279587

7. phenylacrylic acid decarboxylase
   H+ + 4-Coumarate → CO2 + 4-Hydroxystyrene  (cytoplasm)
   Genes: LOC100280306

8. rxn03203
   trans-beta-D-Glucosyl-2-hydroxycinnamate ⇌ cis-beta-D-Glucosyl-2-hydroxycinnamate  (cytoplasm)
   Genes: LOC103649047 or LOC103649047 or LOC103649047 or LOC103649047 or LOC103649047

9. beta-D-Glucosyl-2-coumarinate glucohydrolase
   H2O + cis-beta-D-Glucosyl-2-hydroxycinnamate → D-Glucose + cis-2-Hydroxycinnamate  (cytoplasm)
   Genes: LOC100281847

10. rxn04438
   Feruloyl-CoA → 5-Hydroxyferuloyl-CoA  (cytoplasm)
   Genes: (LOC100501810 or AC209987.4_FG002 or LOC103635008 or LOC100194166 or LOC100194166 or LOC103636404 or LOC103635008 or LOC100384722 or LOC100194166 or LOC100194166 or LOC100194166 or LOC100194166 or LOC100194166 or LOC100194166 or LOC100194166 or LOC100194166 or LOC100194166 or LOC100194166 or LOC100194166 or LOC100194166 or LOC100194166 or LOC100194166 or LOC100194166 or LOC100193331 or LOC100194166 or LOC100281654 or LOC100194166 or LOC100194166 or LOC100194166 or GRMZM2G058925 or LOC100280087 or LOC103635008 or LOC103638801 or LOC103638801 or LOC103632819 or GRMZM2G013357 or GRMZM2G013357 or GRMZM2G013357 or GRMZM2G013357 or GRMZM2G013357 or GRMZM2G013357 or GRMZM2G013357 or GRMZM2G013357 or GRMZM2G013357 or LOC100193602 or LOC100193602 or LOC100272666 or LOC100126887 or LOC100501739 or LOC103635008 or LOC103635008 or LOC100194166 or LOC100194166 or LOC100194166 or LOC100194166 or GRMZM2G013357 or LOC100193331 or LOC103635008 or LOC100273063 or GRMZM2G013357 or LOC100194166 or LOC100273463) or AC205536.3_FG003 or LOC100191305 or LOC103646156 or AC210173.4_FG005 or LOC100384722 or N/A or LOC100193331 or GRMZM2G012966

11. S-adenosyl-L-methionine:caffeoyl-CoA 3-O-methyltransferase
   S-Adenosyl-L-methionine + 5-Hydroxyferuloyl-CoA → S-Adenosyl-L-homocysteine + H+ + Sinapoyl-CoA  (cytoplasm)
   Genes: LOC100280420

12. S-Adenosyl-L-methionine:3,4-dihydroxy-trans-cinnamate 3-O-methyltransferase
   S-Adenosyl-L-methionine + Caffeate ⇌ S-Adenosyl-L-homocysteine + H+ + Ferulate  (cytoplasm)

13. R08987
   S-Adenosyl-L-methionine + N1,N5,N10-Tri-(hydroxyferuloyl)-spermidine ⇌ S-Adenosyl-L-homocysteine + N1,N5-Tri-di(hydroxyferuloyl)-N10-sinapoyl-spermidine  (cytoplasm)
   Genes: LOC103643994 or LOC103643994

14. Coniferyl aldehyde:NADP oxidoreductase
   NADPH + 2 H+ + Ferulate → H2O + NADP+ + Coniferyl aldehyde  (cytoplasm)
   Genes: GRMZM2G062029 or (GRMZM2G062029 and GRMZM2G062029)

15. coniferyl alcohol:NADP+ oxidoreductase
   NADPH + H+ + Coniferyl aldehyde → NADP+ + Coniferyl alcohol  (cytoplasm)
   Genes: LOC100285661 or LOC100285661 or LOC100382424 or LOC100282107 or LOC100382424 or LOC103652794

16. rxn04427
   NADPH + Oxygen + H+ + Coniferyl alcohol → H2O + NADP+ + 5-Hydroxyconiferyl alcohol  (cytoplasm)
   Genes: LOC100286139

17. S-adenosyl-L-methionine:3,4-dihydroxy-trans-cinnamate 3-O-methyltransferase
   S-Adenosyl-L-methionine + 5-Hydroxyconiferyl alcohol → S-Adenosyl-L-homocysteine + Sinapyl alcohol  (cytoplasm)
   Genes: (LOC100273566 and LOC100283232) or GRMZM2G151087

18. rxn04426
   NADPH + Oxygen + H+ + Coniferyl aldehyde → H2O + NADP+ + 5-Hydroxyconiferaldehyde  (cytoplasm)
   Genes: LOC100191179

19. S-adenosyl-L-methionine:3,4-dihydroxy-trans-cinnamate 3-O-methyltransferase
   S-Adenosyl-L-methionine + 5-Hydroxyconiferaldehyde → S-Adenosyl-L-homocysteine + Sinapoyl aldehyde  (cytoplasm)
   Genes: LOC100383498 or LOC100274137

20. Sinapyl alcohol:NADP+ oxidoreductase
   NADPH + H+ + Sinapoyl aldehyde → NADP+ + Sinapyl alcohol  (cytoplasm)
   Genes: (LOC606466 and LOC542177 and LOC542177 and LOC100282820 and LOC542177 and LOC542177 and LOC100283899 and LOC606466 and LOC542177 and LOC100283452) or LOC542177

21. rxn02554
   NADPH + Oxygen + H+ + Ferulate → H2O + NADP+ + 5-Hydroxyferulate  (cytoplasm)
   Genes: LOC100274239 or LOC100274239 or LOC100194071

22. 4-coumarate:CoA ligase (AMP-forming)
   ATP + CoA + 5-Hydroxyferulate ⇌ Diphosphate + AMP + H+ + 5-Hydroxyferuloyl-CoA  (cytoplasm)
   Genes: LOC100191875 or LOC100285808 or LOC100191875 or LOC100192579 or LOC100274057

23. p-coumarate 3-hydroxylase
   4-Coumarate → Caffeate  (cytoplasm)
   Genes: GRMZM2G042269

24. Caffeate:CoA ligase (AMP-forming); 3,4-Dihydroxy-trans-cinnamate:CoA ligase (AMP-forming)
   ATP + CoA + Caffeate → Diphosphate + AMP + Caffeoyl-CoA  (cytoplasm)
   Genes: LOC100193279

25. rxn02415
   H+ + Caffeate ⇌ CO2 + 3,4-Dihydroxystyrene  (cytoplasm)
   Genes: LOC100274137

26. 4-Coumaroyl-CoA:shikimate O-(hydroxycinnamoyl)transferase
   p-Coumaroyl-CoA + Shikimate → CoA + 4-Coumaroylshikimate  (cytoplasm)

27. trans-5-O-(4-coumaroyl)-D-shikimate,NADPH:oxygen oxidoreductase', "(3'-hydorxylating)
   NADPH + Oxygen + H+ + 4-Coumaroylshikimate → H2O + NADP+ + 5-O-Caffeoylshikimic acid  (cytoplasm)
   Genes: GRMZM2G151087

28. 5-O-caffeoylshikimic acid:shikimate hydroxycinnamoyltransferase
   CoA + 5-O-Caffeoylshikimic acid → Caffeoyl-CoA + Shikimate  (cytoplasm)
   Genes: LOC100286139

Genes: LOC542107, LOC100193286, LOC542108, LOC100170246, LOC100279587, LOC100191348, LOC100193279, LOC100382372, LOC541877, LOC100285661, LOC100382424, LOC100282107, LOC103652794, LOC100280306, LOC542549, LOC100274137, LOC606466, LOC542177, LOC100282820, LOC100283899, LOC100283452, LOC103649047, LOC100281847, GRMZM2G062029, LOC100191179, LOC100286139, LOC100383498, LOC100273566, LOC100283232, GRMZM2G151087, LOC100280420, LOC100191875, LOC100285808, LOC100192579, LOC100274057, LOC100501810, AC209987.4_FG002, LOC103635008, LOC100194166, LOC103636404, LOC100384722, LOC100193331, LOC100281654, GRMZM2G058925, LOC100280087, LOC103638801, LOC103632819, GRMZM2G013357, LOC100193602, LOC100272666, LOC100126887, LOC100501739, LOC100273063, LOC100273463, AC205536.3_FG003, LOC100191305, LOC103646156, AC210173.4_FG005, N/A, GRMZM2G012966, LOC100274239, LOC100194071, GRMZM2G042269, LOC103643994